two-component sensor CbrA (cbrA, PA4725)

Organism: Pseudomonas aeruginosa PAO1
Location: Cytoplasmic Membrane
General function: phosphorelay signal transduction system, positive regulation of cell motility, negative regulation of single-species biofilm formation on inanimate substrate, cellular catabolic process, transmembrane transport, transport, regulation of transcription, DNA-templated, signal transduction, phosphorylation, pathogenesis, regulation of cellular response to oxidative stress
Specific function: transferase activity, transferring phosphorus-containing groups, signal transducer activity, phosphorelay sensor kinase activity, transporter activity

Gene Ontology:
Component: membrane
Function: transferase activity, transferring phosphorus-containing groups; signal transducer activity; phosphorelay sensor kinase activity; transporter activity
Process: phosphorelay signal transduction system; positive regulation of cell motility; negative regulation of single-species biofilm formation on inanimate substrate; cellular catabolic process; transmembrane transport; transport; regulation of transcription, DNA-templated; signal transduction; phosphorylation; pathogenesis; regulation of cellular response to oxidative stress